CAND1-CUL3-RBX1 complex
Homo sapiens, CORUM

Binding of Cand1 to cullins inhibits the formation of E3 protein-ubiquitin ligases.

Functions: SCF complex assembly; negative regulation of ubiquitin-protein transferase activity
Purification: anti tag coimmunoprecipitation
Reference: PMID 12609982

Subunits (3):
- CAND1 (cullin associated and neddylation dissociated 1): Cullin-associated NEDD8-dissociated protein 1
- CUL3 (cullin 3): Cullin-3
- RBX1 (ring-box 1): E3 ubiquitin-protein ligase RBX1
